Thiamine (vitamin B1) metabolism in Saccharomyces cerevisiae S288C
Subsystem of OptFlux repository model iTO977, a genome-scale metabolic model of Saccharomyces cerevisiae S288C. It holds 11 reactions and 5 genes.

1. ThiC protein (U70_)
   5-amino-1-(5-phospho-D-ribosyl)imidazole_C8H14N3O7P => 4-amino-5-hydroxymethyl-2-methylpyrimidine_C6H9N3O  (cytoplasm) Closed in the default model.

2. Phosphomethylpyrimidine kinase THI20 (THI20_1), EC 2.7.4.7
   4-amino-5-hydroxymethyl-2-methylpyrimidine_C6H9N3O + ATP_C10H16N5O13P3 => 4-amino-2-methyl-5-phosphomethylpyrimidine_C6H10N3O4P + ADP_C10H15N5O10P2  (cytoplasm)
   Genes: (THI20 or THI21) or THI22

3. Phosphomethylpyrimidine kinase THI20 (THI20_2), EC 2.7.4.7
   4-amino-2-methyl-5-phosphomethylpyrimidine_C6H10N3O4P + ATP_C10H16N5O13P3 => 4-amino-2-methyl-5-diphosphomethylpyrimidine_C6H11N3O7P2 + ADP_C10H15N5O10P2  (cytoplasm)
   Genes: THI20

4. Thiamine-phosphate pyrophosphorylase (THI6_2), EC 2.5.1.3
   4-methyl-5-(2-phosphoethyl)-thiazole_C6H10NO4PS + 4-amino-2-methyl-5-diphosphomethylpyrimidine_C6H11N3O7P2 => thiamin monophosphate_C12H17N4O4PS + diphosphate_H4O7P2  (cytoplasm)
   Genes: THI6

5. (DL)-glycerol-3-phosphatase 2 (U77_), EC 3.1.3.-
   thiamin monophosphate_C12H17N4O4PS => thiamin_C12H17N4OS + phosphate_H3O4P  (cytoplasm)

6. Thiamine pyrophosphokinase (THI80_1), EC 2.7.6.2
   thiamin_C12H17N4OS + ATP_C10H16N5O13P3 => thiamin diphosphate_C12H18N4O7P2S + AMP_C10H14N5O7P  (cytoplasm)
   Genes: THI80

7. Thiamin phosphate kinase (U76_), EC 2.7.4.16
   thiamin monophosphate_C12H17N4O4PS + ATP_C10H16N5O13P3 <=> thiamin diphosphate_C12H18N4O7P2S + ADP_C10H15N5O10P2  (cytoplasm)

8. Thiamine pyrophosphokinase (THI80_2), EC 2.7.6.2
   thiamin diphosphate_C12H18N4O7P2S + ATP_C10H16N5O13P3 => thiamin triphosphate_C12H19N4O10P3S + ADP_C10H15N5O10P2  (cytoplasm)
   Genes: THI80

9. Hypothetical enzyme (U71_)
   pyruvate_C3H4O3 + D-glyceraldehyde 3-phosphate_C3H7O6P => CO2_CO2 + phosphate_H3O4P + 1-deoxy-D-xylulose_C5H10O4  (cytoplasm)

10. ThiG protein (U72_)
   L-cysteine_C3H7NO2S + L-tyrosine_C9H11NO3 + 1-deoxy-D-xylulose_C5H10O4 => CO2_CO2 + 5-(2-hydroxyethyl)-4-methylthiazole_C6H9NOS + p-methylolphenol_C7H8O2  (cytoplasm) Closed in the default model.

11. Hydroxyethylthiazole kinase (THI6_1), EC 2.7.1.50
   ATP_C10H16N5O13P3 + 5-(2-hydroxyethyl)-4-methylthiazole_C6H9NOS => 4-methyl-5-(2-phosphoethyl)-thiazole_C6H10NO4PS + ADP_C10H15N5O10P2  (cytoplasm)
   Genes: THI6